# 2,5-Bis[(iodomercuri)methyl]-p-dioxane
KEGG compound C15426

## Properties
- Formula: C6H10Hg2I2O2
- Exact mass: 771.8183
- Mol weight: 769.1313

## Cross-references
- PubChem: 17396423
- ChEBI: 79926
- NIKKAJI: J2.794.451E
